CDP-diacylglycerol biosynthesis II

Source: MetaCyc pathway diagram

Processes:
1. NAD(P)H + DHAP + H+ => sn-glycerol 3-phosphate + NAD(P)+
   catalysed by: GpsA
2. sn-glycerol 3-phosphate + an acyl-[acyl-carrier protein] => a 1-acyl-sn-glycerol 3-phosphate + acyl-carrier protein
   catalysed by: ATHATSA2; mitochondrial glycerol 3-phosphate acyltransferase; PlsB [plasma membrane]
3. a 1-acyl-sn-glycerol 3-phosphate + an acyl-[acyl-carrier protein] => acyl-carrier protein + a 1,2-diacyl-sn-glycerol 3-phosphate
   catalysed by: PlsC [plasma membrane]; lysophosphatidate acyltransferase; YDL052C; PlsC
4. a 1,2-diacyl-sn-glycerol 3-phosphate + H+ + CTP => diphosphate + a CDP-diacylglycerol
   catalysed by: phosphatidate cytidylyltransferase / phytol kinase [chloroplast membrane]; CDP-diacylglycerol synthase [membrane]; CDS 2 [mitochondrial inner membrane]; CdsA [plasma membrane]; CdsA; CDS 1 [membrane]; CDP-diacylglycerol synthase [mitochondrial inner membrane]

Identifier: PWY0-1319
